Pathway figure: Effects of Taurocholic Acid on Biliary Damage and Liver Fibrosis Are Mediated by Calcitonin-Gene-Related Peptide Signaling
Paper: The Effects of Taurocholic Acid on Biliary Damage and Liver Fibrosis Are Mediated by Calcitonin-Gene-Related Peptide Signaling. Romina Mancinelli, et al. Cells. 2022 May;11(9):1591. PMC9104610, F11
Candidate Homo sapiens genes, from OCR of the figure and alias matching: RAB27A, RAMAC, CCDC26, ATP8A2, VEGFA, TRA-TGC7-1, TGFB1, TGFB2, TGFB3, BRWD3

Caption: Working model illustrating the effects of TC on liver phenotypes in WT and α-CGRP−/− mice. (A) TC effects on liver phenotypes are due to changes in hepatic BA composition leading to enhanced expression of the cAMP/PKA/ERK signaling pathway. As a consequence, cholangiocytes acquire a neuroendocrine phenotype and promote the release of α-CGRP neuropeptide. By an autocrine mechanism, α-CGRP binds CGRP-receptor components (CALRL, RAMP-1, and RCP) that are expressed on cholangiocytes and promotes cholangiocyte proliferation, liver fibrosis, and angiogenesis. (B) In the absence of α-CGRP neuropeptide, cholangiocytes overexpress CGRP-receptor components (CALRL, RAMP-1, and RCP) as a compensatory mechanism and reduce biliary proliferation, biliary senescence, and liver fibrosis and angiogenesis. Graphic illustration was created by BioRender.com.
